Caption: (a) Bipartite graph representation for the three reactions, HEX1, PGI and PFK, in the glycolytic pathway. In the figure, reactions are depicted as rectangles and metabolites as ovals. Reversible reactions are shown in grey and irreversible reactions in yellow. The primary or other metabolites (cyan ovals) are distinguished from currency metabolites (pink ovals) in each reaction. If a reaction is reversible, then the links connecting the reaction to its reactant and product metabolites have arrows in both directions. (b) Unipartite metabolite graph representation for the three reactions in the glycolytic pathway. Note that before constructing the directed unipartite graph from the bipartite graph, we remove the currency metabolites.
Paper: Randomizing Genome-Scale Metabolic Networks. Areejit Samal, et al. PLoS One. 2011;6(7):e22295. PMC3136524, F1
Pathway figure: Randomizing Genome-Scale Metabolic Networks
